Pathway figure: Action for chemotherapy induced extracellular Gal-3: (a) cells with inactive p53 have low extracellular and high cytoplasmic levels of Gal-3
Paper: Elevated Soluble Galectin-3 as a Marker of Chemotherapy Efficacy in Breast Cancer Patients: A Prospective Study. Arooj Shafiq, et al. Int J Breast Cancer. 2020;2020:4824813. PMC7097759, F6

Caption: Proposed mechanism of action for chemotherapy induced extracellular Gal-3: (a) cells with inactive p53 have low extracellular and high cytoplasmic levels of Gal-3. The cytoplasmic Gal-3 is antiapoptotic through Bcl2 binding at the mitochondrial membrane. Many cancer cells have nonfunctional or partially functional p53 due to direct mutations or mutations in the pathway related to its activation. In addition, a major difference between normal and cancer cells is the presence of aberrantly enhanced glycans on tumor cells. A recent study has found apoptotic response in cancer cells due to secreted Gal-3 binding to β1-integrin with aberrant N-glycosylations []. (b) Activation of wt-p53 expression leads to secretion of Gal-3 through transcriptional upregulation of proteins like TSAP6 important for exosome formation []. This results in cytoplasmic Gal-3 secretion in the tumor environment with a concomitant decrease in intracellular levels. The secreted Gal-3 binds to β1-integrin with the abnormal glycosylations on same or bystander cell leading to apoptotic response. Lightning bolt represents chemotherapy induced activation of p53.
